LRRC59: innate immunity interactions
Curated in InnateDB. Organism: Homo sapiens.

- APP physically associates with LRRC59 (physical association). protein array, PMID 21832049